# Eosinophil: CCR1
Organism: Homo sapiens
SIGNOR pathway: SIGNOR-EosCCR1

CCR1 is a member of the beta chemokine receptor family, a seven transmembrane protein similar to G protein-coupled receptors. The most important ligands for this receptor are macrophage inflammatory protein 1 alpha (MIP-1 alpha or CCL3), RANTES (CCL5) and monocyte chemoattractant protein 3 (MCP-3 or CCL7). The signaling pathway mediated by this receptor and chemokines is crucial for the recruitment of effector immune cells to the site of inflammation.

Causal relations, from stimulus to outcome:
1. CCL3 (C-C motif chemokine 3) up-regulates the activity of CCR1 by binding.
  Evidence (PMID 20219869; Homo sapiens): The investigators showed that myoblasts constitutively express receptors for CCL2 (CCR2), CCL3 (CCR1 and CCR5), and CCL4 (CCR5), and that stimulation with either CCL2 or CCL4 was sufficient to promote myoblast proliferation.
2. CCL3 up-regulates CCR1 by binding.
  Evidence (PMID 10734056; Homo sapiens): CCR1 is also activated by MIP-1α, MCP-2, and MCP-3, although maximum responses are only obtained with RANTES and MIP-1α.
3. CCL5 (C-C motif chemokine 5) up-regulates CCR3 by binding.
  Evidence (PMID 10734056; Homo sapiens): In addition to the CCR1 receptor, RANTES activates several members of the CC subfamily of chemokine receptors including CCR3, CCR4, and CCR5
4. CCL5 up-regulates CCR1 by binding.
  Evidence (PMID 10734056; Homo sapiens): RANTES interacts with specific cell surface receptors, which are coupled to pertussis toxin-sensitive guanine nucleotide regulatory proteins (G protein) to activate effectors such as phospholipase C (PLC), ion channels, phospholipase D, and protein kinase C. In addition to the CCR1 receptor, RANTES activates several members of the CC subfamily of chemokine receptors including CCR3, CCR4, and CCR5
5. CCL7 (C-C motif chemokine 7) up-regulates CCR1 by binding.
  Evidence (PMID 14991608; Homo sapiens): For example, 11 chemokines are reported to bind to CC chemokine receptor (CCR) 1, including macrophage inflammatory protein (MIP)‐1α , MIP‐1β, MIP‐1δ, regulated upon activation, normal T cell‐expressed and secreted (RANTES), monocyte chemotactic peptide (MCP)‐1, MCP‐2, MCP‐3, MCP‐4, leukotactin‐1 (Lkn‐1), myeloid progenitor inhibitory factor (MPIF)‐1, and hemofiltrate CC chemokine (HCC)‐1
6. CCR1 (C-C chemokine receptor type 1) up-regulates Differentiation (phenotype) (indirect).
  Evidence (PMID 25230753; Homo sapiens): CCL3, an eosinophil precursor-produced chemokine that signals through CCR1, promotes terminal differentiation of CCR1-positive eosinophil precursors in the absence of IL-5, highlighting an autocrine loop capable of sustaining eosinophil differentiation

Genes: CCL3, CCL5, CCL7, CCR1, CCR3